A pathway curated in 40 organisms.

Sub-pathway: CO(2) and formate from oxalate
Step 1 of 2:
- Formyl-CoA:oxalate CoA-transferase (EC 2.8.3.16), 40 proteins: formyl-CoA + oxalate = oxalyl-CoA + formate
Step 2 of 2:
- Oxalyl-CoA decarboxylase (EC 4.1.1.8), 3 proteins: oxalyl-CoA + H(+) = formyl-CoA + CO2

Pathway: oxalate degradation (metabolic intermediate degradation).
